iYL1228: Pentose and Glucuronate Interconversions
Organism: Klebsiella pneumoniae subsp. pneumoniae MGH 78578
6 reactions and 6 genes.

1. Mannonate oxidoreductase, EC 1.1.1.57
   D-Mannonate + NAD+ ⇌ D-Fructuronate + H+ + NADH  (cytosol)
   Genes: ydfI

2. Ribitol transport in via proton symporter
   H+ [extracellular space] + Ribitol [extracellular space] → H+ [cytosol] + Ribitol [cytosol]
   Genes: KPN_02548

3. Ribitol dehydrogenase, EC 1.1.1.56
   NAD+ + Ribitol ⇌ H+ + NADH + D-Ribulose  (cytosol)
   Genes: KPN_02546

4. D-ribulokinase (D-ribulose), EC 2.7.1.16, 2.7.1.47
   ATP C10H12N5O13P3 + D-Ribulose → ADP C10H12N5O10P2 + H+ + D-Ribulose 5-phosphate  (cytosol)
   Genes: KPN_02547

5. D-arabinitol transport in via proton symporter
   D-Arabitol [extracellular space] + H+ [extracellular space] → D-Arabitol [cytosol] + H+ [cytosol]
   Genes: KPN_02541

6. D-arabitol dehydrogenase, EC 1.1.1.11
   D-Arabitol + NAD+ ⇌ H+ + NADH + D-Xylulose  (cytosol)
   Genes: KPN_02543

Genes: KPN_02543, ydfI, KPN_02548, KPN_02547, KPN_02546, KPN_02541